Automatic matches of the figure's words to Homo sapiens gene names (unchecked): FZD4, NMUR1, LPAR3, LGR6, MRGPRX3, MRGPRX4, GPR151, OXER1, GPRC6A, MRGPRX1, VN1R17P, GPR166P, GRM1, GRM2, GRM3, GRM4, GRM5, GRM6, GRM7, GRM8, CASR, GABBR1, GABBR2, GPR156, GPR158, GPR179, GPRC5A, GPRC5B, GPRC5C, GPRC5D, ATP8A2, ADCY10, RAPGEF3, RAPGEF4, PRKAR1A, PRKAR1B, PRKAR2A, PRKAR2B, PRKACA, PRKACB, PRKACG, SGCB, GUCY1A2, GUCY1A1, GUCY1B1, GUCY1B2, PRKG1, MTG1, CAMP

Caption: Cyclic nucleotide signaling pathways in eukaryotes: cAMP and cGMP levels are determined by the balance of their synthesis by both soluble adenylyl and guanylyl cyclases (sAC, sGC) and membrane-confined cyclases, and their hydrolysis by cyclic nucleotide phosphodiesterases. The downstream targets that bind cyclic nucleotides to ultimately generate the physiological response are shown: EPAC (exchange protein activated by cAMP), PKA (protein kinase A), POPDC (popeye domain-containing proteins), PKG (protein kinase G), and CNGC (cyclic nucleotide-gated ion channels). The dashed arrow from cGMP to PDE indicates allosteric binding of cGMP to GAF-containing PDEs
Paper: Roles of Cyclic Nucleotide Phosphodiesterases in Signal Transduction Pathways in the Nematode Caenorhabditis elegans. Kranti K. Galande, et al. Cells. 2025 Aug;14(15). PMC12346295, F1
Pathway figure: Cyclic Nucleotide Phosphodiesterases in Signal Transduction Pathways in the Nematode Caenorhabditis elegans
